MNXR132445: cellulase

Reaction: 4-nitrophenol + D-cellotriose = p-Nitrophenyl-beta-D-cellotrioside + H2O
Not balanced or not checked.
EC numbers: 3.2.1.4 (cellulase)

The same reaction in each source database:
- SABIO-RK 13901: H2O + p-Nitrophenyl-beta-D-cellotrioside = Cellotriose + p-Nitrophenol
